# TARS3
Organism: Homo sapiens
Identifier: A2RTX5
Protein name: Threonine--tRNA ligase 2, cytoplasmic

Regulation collected from pathway and interaction resources:
1. AR (Androgen receptor) regulates transcription of TARS3 [HTRIdb; PMID 20610535]
2. FOXP3 (Forkhead box protein P3) regulates transcription of TARS3 [HTRIdb; PMID 20554955]
3. HIF1A (Hypoxia-inducible factor 1-alpha) regulates transcription of TARS3 [HTRIdb; PMID 19828020]
4. Binding partners, no direction known: TARS1 [HuRI, IntAct; PMID 25416956, 32296183]

Intercellular roles and location: intracellular